Curated chemical-gene interactions, Comparative Toxicogenomics Database
Organism: Mus musculus

Effects on cell and tissue processes:
- the compound analog inhibits the reaction [Calcium Chloride results in increased calcium ion import], in Synaptosomes (PMID 31075342)
- the compound inhibits the reaction [Potassium Chloride results in increased calcium ion import], in Cerebral Cortex, Synaptosomes (PMID 28733205)
- Flumazenil inhibits the reaction [the compound inhibits the reaction [Potassium Chloride results in increased calcium ion import]], in Cerebral Cortex, Synaptosomes (PMID 28733205)
- the compound analog results in increased exploration behavior (PMID 31075342)
- the compound results in increased exploration behavior (PMID 31075342)
- Flumazenil inhibits the reaction [the compound analog results in increased exploration behavior] (PMID 31075342)
- Flumazenil inhibits the reaction [the compound results in increased exploration behavior] (PMID 31075342)
- the compound affects grooming behavior (PMID 28733205)
- the compound analog results in increased grooming behavior (PMID 31075342)
- the compound results in increased grooming behavior (PMID 31075342)
- Flumazenil inhibits the reaction [the compound analog results in increased grooming behavior] (PMID 31075342)
- Flumazenil inhibits the reaction [the compound results in increased grooming behavior] (PMID 31075342)
- the compound results in decreased locomotion involved in locomotory behavior (PMID 28733205)
- the compound inhibits the reaction [Potassium Chloride results in increased membrane depolarization], in Cerebral Cortex, Synaptosomes (PMID 28733205)
- Flumazenil inhibits the reaction [the compound inhibits the reaction [Potassium Chloride results in increased membrane depolarization]], in Cerebral Cortex, Synaptosomes (PMID 28733205)
- Chlorides affects the reaction [the compound analog results in increased membrane hyperpolarization], in Synaptosomes (PMID 31075342)
- Chlorides deficiency inhibits the reaction [the compound results in increased membrane hyperpolarization], in Cerebral Cortex, Synaptosomes (PMID 28733205)
- the compound analog results in increased membrane hyperpolarization, in Synaptosomes (PMID 31075342)
- the compound promotes the reaction [gamma-Aminobutyric Acid results in increased membrane hyperpolarization], in Cerebral Cortex, Synaptosomes (PMID 28733205)
- the compound results in increased membrane hyperpolarization, in Cerebral Cortex, Synaptosomes (PMID 28733205)
- Flumazenil inhibits the reaction [the compound results in increased membrane hyperpolarization], in Cerebral Cortex, Synaptosomes (PMID 28733205)

Compound: dehydrofukinone (MeSH C000609571)
